Pathway figure: Rhizobium rhizogenes infection in threatened Indian orchid Dendrobium ovatum mobilises ‘Moscatilin’ to enhance plant defensins
Paper: Rhizobium rhizogenes infection in threatened Indian orchid Dendrobium ovatum mobilises ‘Moscatilin’ to enhance plant defensins. Ipsita Pujari, et al. 3 Biotech. 2022 May;12(5):119. PMC9035196, F4

Caption: Plausible pathway (in red) that hinders Rhizobium infection in D. ovatum. Moscatilin is utilised for phenanthrene synthesis to produce plant defensins that resist infection, thus playing the role of a phytoanticipin. The usual pathway of Moscatilin (stilbene) synthesis (in blue) is downregulated. Rhizobium infiltration also enhances the production of cyclopeptide, notably Lyciumin B, which functions as an antimicrobial
